discoidin domain receptor family member 2
KEGG ortholog K05125
Symbol: DDR2, TKT, CD167b
EC: 2.7.10.1

## Diseases
SEMD, short limb-hand type (H00777)

## Functional classification
KEGG Orthology (KO) > Brite Hierarchies > Protein families: metabolism > Protein kinases
KEGG Orthology (KO) > Brite Hierarchies > Protein families: signaling and cellular processes > CD molecules
Enzymes > 2. Transferases > 2.7  Transferring phosphorus-containing groups > 2.7.10  Protein-tyrosine kinases > 2.7.10.1  receptor protein-tyrosine kinase
Protein kinases > Receptor tyrosine kinases (RTK) > DDR family
CD molecules > Proteins

## Genes in model organisms
Homo sapiens (human): DDR2
Mus musculus (house mouse): Ddr2
Drosophila melanogaster (fruit fly): Ddr
Caenorhabditis elegans (nematode): ddr-2
Rattus norvegicus (rat): Ddr2
Danio rerio (zebrafish): ddr2a, ddr2b, ddr2l

## References
Karn T et al. Structure, expression and chromosomal mapping of TKT from man and mouse: a new subclass of receptor tyrosine kinases with a factor VIII-like domain. Oncogene 8:3433-40 (1993) PMID:8247548
Vogel W. Discoidin domain receptors: structural relations and functional implications. FASEB J 13 Suppl:S77-82 (1999) doi:10.1096/fasebj.13.9001.s77
